Text mining of the figure suggests these Homo sapiens genes: IL10, IFNR, TLR6, TRAF2, TRAF6, STAT1, NLK, STAT2, IRF3, TBK1, TRAF3, TAB1, NKIRAS1, NKRF, RNF128, BAX, BNIPL, BCL2L1, BCL2L14, TRIM52, HIVEP2, CXCL17, CXCL16, NCR3LG1

Caption: Differentially expressed genes in cytokine signaling pathways that could affect the transcriptions of chemerin, CXCL15, CXCL16, and CXCL17 in the pharyngeal epithelial cells of FMDV carriers (↑ or ↓: significantly up- or downregulated in carriers compared to non-carriers, respectively; arrow: stimulation;⊤ inhibition; iDC and mDC: immature and mature DC; IRF3-ub and IRF3-p: ubiquitinated and phosphorylated IRF3, respectively; ISGs: interferon-stimulated genes; MAPKs: mitogen-activated protein kinases; NCRs: NK cell receptors; NET: neutrophil extracellular traps; RIPA: RIG-I-like receptor-induced IRF3 mediated pathway of apoptosis; Teff: effector T cells; Trm: memory T cells; double line arrow: cell recruitment; double line: separation between epithelium and other tissues).
Paper: Mechanisms of Maintenance of Foot-and-Mouth Disease Virus Persistence Inferred From Genes Differentially Expressed in Nasopharyngeal Epithelia of Virus Carriers and Non-carriers. James J. Zhu, et al. Front Vet Sci. 2020;7:340. PMC7318773, Figure 3
Pathway figure: Maintenance of Foot-and-Mouth Disease Virus Persistence Inferred From Genes Differentially Expressed in Nasopharyngeal Epithelia of Virus Carriers and Non-carriers
